MNXR115410: peptidoglycan beta-N-acetylmuramoylexohydrolase

Reaction: N-acetyl-D-glucosamine + N-acetyl-D-muramate = N-acetyl-beta-D-muramate-(1->4)-N-acetyl-D-glucosamine + H2O
Mass and charge balanced.
Compounds:
- N-acetyl-D-glucosamine (MNXM1105935; chebi:506227), C8H15NO6, charge 0, SMILES CC(=O)N[C@H]1C(O)O[C@H](CO)[C@@H](O)[C@@H]1O
- N-acetyl-D-muramate (MNXM732758; chebi:28881), C11H18NO8, charge -1, SMILES CC(=O)N[C@H]1C(O)O[C@H](CO)[C@@H](O)[C@@H]1O[C@H](C)C(=O)[O-]
- N-acetyl-beta-D-muramate-(1->4)-N-acetyl-D-glucosamine (MNXM20009; chebi:167476), C19H31N2O13, charge -1, SMILES CC(=O)N[C@H]1[C@H](O[C@H]2[C@H](O)[C@@H](NC(C)=O)C(O)O[C@@H]2CO)O[C@H](CO)[C@@H](O)[C@@H]1O[C@H](C)C(=O)[O-]
- H2O (WATER; mnx:WATER), H2O, charge 0, SMILES [H]O[H]
EC numbers: 3.2.1.92 (peptidoglycan beta-N-acetylmuramidase)

The same reaction in each source database:
- MetaCyc 3.2.1.92-RXN: H2O + O-[-2-acetamido-3-O-(D-1-carboxyethyl)-2-deoxy-beta-D-glucopyranosyl]-2-deoxy-D-glucose => N-acetyl-D-muramate + N-acetyl-D-glucosamine
- ModelSEED rxn18005 (peptidoglycan beta-N-acetylmuramoylexohydrolase; 3.2.1.92-RXN.c; beta-2-acetamido-3-O-(D-1-carboxyethyl)-2-deoxy-D-glucoside acetamidodeoxyglucohydrolase; exo-beta-N-acetylmuramidase; exo-beta-acetylmuramidase; peptidoglycan beta-N-acetylmuramidase): H2O + O-[-2-acetamido-3-O-(D-1-carboxyethyl)-2-deoxy-beta-D-glucopyranosyl]-2-deoxy-D-glucose = N-Acetyl-D-glucosamine + N-Acetylmuramate
